A KEGG ortholog group

[Functional classification]
KEGG Orthology (KO) > Not Included in Pathway or Brite > Unclassified: genetic information processing > Viral proteins

The ortholog described above: Acinetobacter phage putative Seg-like homing endonuclease
KEGG ortholog K27725
